MNXR123408: UTP:formate 2'-oxidoreductase

Reaction: UTP + H(+) + formate = CO2 + dUTP + H2O
Mass and charge balanced.
Compounds:
- UTP (MNXM1101474; chebi:46398), C9H11N2O15P3, charge -4, SMILES O=C1C=CN([C@@H]2O[C@H](COP(=O)([O-])OP(=O)([O-])OP(=O)([O-])[O-])[C@@H](O)[C@H]2O)C(=O)N1
- H(+) (MNXM1; mnx:PROTON), H, charge 1, SMILES [H+]
- formate (MNXM39; chebi:15740), CHO2, charge -1, SMILES [H]C(=O)[O-]
- CO2 (MNXM13; chebi:16526), CO2, charge 0, SMILES O=C=O
- dUTP (MNXM452; chebi:61555), C9H11N2O14P3, charge -4, SMILES O=C1C=CN([C@H]2C[C@H](O)[C@@H](COP(=O)([O-])OP(=O)([O-])OP(=O)([O-])[O-])O2)C(=O)N1
- H2O (WATER; mnx:WATER), H2O, charge 0, SMILES [H]O[H]
EC numbers: 1.1.98.6 (ribonucleoside-triphosphate reductase (formate))

The same reaction in each source database:
- KEGG R11635 (UTP:formate 2'-oxidoreductase): UTP + Formate <=> dUTP + CO2 + H2O
- MetaCyc RXN0-724: formate + UTP + H+ => dUTP + CO2 + H2O
- Rhea 51628: UTP + formate + H(+) = dUTP + CO2 + H2O
